Reaction: H2O + Benzyloxycarbonyl-Ala-Ala-Asn-4-methylcoumarin-7-ylamide <-> Benzyloxycarbonyl-Ala-Ala-Asn + 7-Amino-4-methylcoumarin (SABIO-RK)

Homo sapiens: enzyme (EC 3.4.22.34).
  H2O + Benzyloxycarbonyl-Ala-Ala-Asn-4-methylcoumarin-7-ylamide => Benzyloxycarbonyl-Ala-Ala-Asn + 7-Amino-4-methylcoumarin; rate law Michaelis-Menten; recombinant; pH 6, 25 °C; kcat 4 s^-1, Km(Benzyloxycarbonyl-Ala-Ala-Asn-4-methylcoumarin-7-ylamide) 2e-05 M, concentration(Benzyloxycarbonyl-Ala-Ala-Asn-4-methylcoumarin-7-ylamide) 1e-06 to 0.0001 M, concentration(unknown compound) 2.7e-09 M, kcat/Km(Benzyloxycarbonyl-Ala-Ala-Asn-4-methylcoumarin-7-ylamide) 2e+05 M^-1 s^-1